Schematic presentation of signaling mechanisms for the neuroprotective effects of NGR1
Notoginsenoside R1 Alleviates Oxygen–Glucose Deprivation/Reoxygenation Injury by Suppressing Endoplasmic Reticulum Calcium Release via PLC. Yan Wang, et al. Sci Rep. 2017;7:16226. PMC5701215, Figure 6

Schematic presentation of signaling mechanisms for the neuroprotective effects of NGR1. Hypoxia–ischemia results in the stimulation of PLC and PIP2 hydrolysis to IP3 and DAG, which triggers IP3-induced Ca2+ release and GRP78 dissociation with PERK and IRE1. This leads to the phosphorylation of PERK and IRE1. Phospho-PERK triggers the activation of CHOP, while phospho-IRE1 activates the inhibition of BCL-2. IP3-induced Ca2+ release also activates the phosphorylation of CaMKII, which leads to the stimulation of the p38/JNK pathway. NGR1 inhibits the stimulation of PLC and the above processes in the OGD/R case. PLC: phospholipase C; PIP2: phosphatidylinositol 4,5-bisphosphate; IP3: inositol 1,4,5-trisphosphate.

Automatic matches of the figure's words to Homo sapiens gene names (unchecked): MAPK11, MAPK10, MAPK12, BCL2, PLCG2, MAPK13, PLCD1, EIF2AK3, MAPK9, MAPK14, ERN1, PLCG1, CAMK1G, PLCB4, PLCZ1, MAPK8, HSPA5, CAMK4, CAMK2A, CAMK1D, PLCD4, PLCE1, PLCB2, ITPR1, PLCD3, PLCB1, DDIT3, PLCB3, CAMK2G, CAMK2B, CAMK1, CAMK2D
